a 3-oxohexadecanoyl-[acp domain within a fatty acid synthase] (cpd48499) in ModelSEED biochemistry

formula C30H54N3O10PR2S, charge 0; SMILES *[NH2+][C@@H](COP(=O)([O-])OCC(C)(C)[C@@H](O)C(=O)NCCC(=O)NCCSC(=O)CC(=O)CCCCCCCCCCCCC)C(*)=O

MetaCyc 3-oxo-palmitoyl-TYPE-I-FAS-ACPs

Formed in:
- H+ + Malonyl-CoA + a myristoyl-[acp domain within a fatty acid synthase] <=> CoA + CO2 + a 3-oxohexadecanoyl-[acp domain within a fatty acid synthase] (rxn57901)
- NADP + a (3R)-3-hydroxyhexadecanoyl-[acp domain within a fatty acid synthase] <=> NADPH + H+ + a 3-oxohexadecanoyl-[acp domain within a fatty acid synthase] (rxn58176)